Proposed mechanisms of interaction between TLRs and MUCs: I
MUCINS AND TOLL-LIKE RECEPTORS: KITH AND KIN IN INFECTION AND CANCER. Shikha Tarang, et al. Cancer Lett. ;321(2):110-119. PMC3285398, Fig. 2

The proposed mechanisms of interaction between TLRs and MUCs: I. Ligand-TLR interaction initiates signaling pathways leading to the induction of several pro-inflammatory cytokines MAPKs and NF-κB which are known to induce mucin gene expression. Alternatively these molecules can also induce TLR expression in turn regulating mucin expression thereby forming a self-perpetuating signaling loop. Constitutively active TLR pathways are commonly observed in several cancers.II. Mucins can also activate signaling pathways such as their interaction with receptor tyrosine kinase ErbB2 and other molecules activates signaling pathways which have common downstream signaling components and lead to a cross-talk with TLR signaling pathway. III. Mucins are large glycoprotein molecules which exhibit the receptor masking and can provide a steric hindrance for endogenous ligand binding to TLRs thus inhibiting their signaling pathway. IV. The sequestration of TLR ligands in the dense mucin matrix can have two possible outcomes either activation or inhibition of TLR signaling pathway. V. Altered glycosylation of mucin molecules can act as a ligand for TLRs and activate TLR signaling pathway.

Automatic matches of the figure's words to Homo sapiens gene names (unchecked): ERBB2, CTNNB1, GSK3B, IRAK4, TRAF6
